# GSK 172981
Type: synthetic organic

Targets:
1. NK3 receptor (antagonist, selective; pKi 8.1; guinea pig; PMID 19879867)
2. NK3 receptor [TACR3] (antagonist, selective; pKi 8.0; human; PMID 19117759)